iEKO11_1354: Phenylalanine Metabolism
Organism: Escherichia coli KO11FL
1 reaction and 5 genes.

- Hydrogen + O2 + Phenylacetyl-CoA -> 1,2-Dihydroxy-1,2-dihydrophenylacetyl-CoA in the cytosol. Phenylacetyl-CoA oxygenase/reductase, encoded by EKO11_2423 and EKO11_2421 and EKO11_2424 and EKO11_2422 and EKO11_2425. MetaNetX MNXR102613.

Genes: EKO11_2423, EKO11_2421, EKO11_2424, EKO11_2422, EKO11_2425